MNXR143346: Arachidonate 5-Lipoxygenase

Reaction: 2 (5S,15S)-dihydroxy-(6E,8Z,11Z,13E)-eicosatetraenoate = O2 + 2 (5S)-hydroxy-(6E,8Z,11Z,14Z)-eicosatetraenoate
Mass and charge balanced.
Compounds:
- (5S,15S)-dihydroxy-(6E,8Z,11Z,13E)-eicosatetraenoate (MNXM735120; chebi:90813), C20H31O4, charge -1, SMILES CCCCC[C@H](O)/C=C/C=C\C/C=C\C=C\[C@@H](O)CCCC(=O)[O-]
- O2 (MNXM735438; chebi:15379), O2, charge 0, SMILES O=O
- (5S)-hydroxy-(6E,8Z,11Z,14Z)-eicosatetraenoate (MNXM739655; chebi:90632), C20H31O3, charge -1, SMILES CCCCC/C=C\C/C=C\C/C=C\C=C\[C@@H](O)CCCC(=O)[O-]

The same reaction in each source database:
- BiGG RE3475C (Arachidonate 5-Lipoxygenase): 2 5,15-DiHETE = O2 O2 + 2 5(S)-HETE
- BiGG RE3475N (RE3475): 2 5,15-DiHETE = O2 O2 + 2 5(S)-HETE
